PRP3 (SGD:S000002881)
Organism: Saccharomyces cerevisiae S288C
Type: Gene Ontology causal activity model

Annotated activities:
- PRP3 has no recorded molecular function [no data found: GO_REF:0000015]
- PRP3 acts in spliceosomal snRNP assembly [mutant phenotype: PMID 9326489]
Other statements:
- PRP3 (part of U4/U6 x U5 tri-snRNP complex) [direct assay: PMID 10377396]